A logical model

- MMP13: level 1 if sa626 = 1; otherwise 0
   inputs: MMP13_rna (activates)
- ROCK: level 1 if csa72 = 1; otherwise 0
   inputs: RHOA_complex (activates)
- LTBP: level 1 if (csa65 = 1 or csa66 = 1 or csa77 = 1) and csa78 = 1; otherwise 0
   inputs: Large_Latent_Complex_complex_extracellular (activates), ITGAV/ITGB3_complex_Cytosol_active (activates), ITGAV/ITGB5_complex_Cytosol_active (activates), ITGAV/ITGB6_complex_Cytosol_active (activates)
- LAP: level 1 if (csa65 = 1 or csa66 = 1 or csa77 = 1) and csa78 = 1; otherwise 0
   inputs: Large_Latent_Complex_complex_extracellular (activates), ITGAV/ITGB3_complex_Cytosol_active (activates), ITGAV/ITGB5_complex_Cytosol_active (activates), ITGAV/ITGB6_complex_Cytosol_active (activates)
- TGFB3_Cytosol: level 1 if sa254 = 1; otherwise 0
   inputs: TGFB3_rna (activates)
- IGF2_rna: level 1 if csa69 = 1; otherwise 0
   inputs: ITGA11/ITGB1_complex_Cytosol_active (activates)
- LOX_rna: level 1 if csa12 = 1; otherwise 0
   inputs: SMAD3/SMAD4_complex (activates)
- MYLK_phosphorylated: level 1 if sa1395 = 1; otherwise 0
   inputs: CALML3 (activates)
- Actomyosin_contractility_phenotype: level 1 if csa81 = 1 or sa759 = 1 or sa1208 = 1 or sa1397 = 1 or sa1421 = 1; otherwise 0
   inputs: MYOSIN_II_complex_Cytosol_active (activates), Actin cytoskeletal_Cytosol (sa759) (activates), LIF_Secreted compartment (activates), TNNC2 (activates), YAP1 (activates)
- MRCK: level 1 if csa82 = 1; otherwise 0
   inputs: CDC42_complex (activates)
- LIF_rna: level 1 if sa10 = 1 or sa390 = 1 or sa534 = 1; otherwise 0
   inputs: TGFB3_extracellular (activates), TNF (activates), IL1A (activates)
   PMID 22595692
   Map modules: MODULE:CAF MODULE:INFLAMMATORY_SIGNALING_PATHWAYS References: CASCADE:LIF PMID:22595692 The structure of receptors of IL6 like cytokines
- STAT3: level 1 if sa464 = 1 and sa752 = 1; otherwise 0
   inputs: STAT3_phosphorylated (activates), PTPN6 (activates)
- IL11_rna: level 1 if sa10 = 1 and sa534 = 1 and sa1421 = 1; otherwise 0
   inputs: TGFB3_extracellular (activates), IL1A (activates), YAP1 (activates)
- JAK2_phosphorylated: level 1 if sa599 = 1 or csa37 = 1 or csa44 = 1; otherwise 0
   inputs: SRC_phosphorylated (activates), IL6/IL6R_complex (activates), IFNGR_complex (activates)
- VEGFA_Cytosol: level 1 if sa731 = 1; otherwise 0
   inputs: VEGFA_rna (activates)
- VEGFA_rna: level 1 if sa464 = 1 or sa694 = 1; otherwise 0
   inputs: STAT3_phosphorylated (activates), OSM (activates)
- SPP1_rna: level 1 if csa14 = 1; otherwise 0
   inputs: PDGF/PDGFRA_complex (activates)
- PDGFRA_rna: level 1 if sa712 = 1 or sa10 = 1; otherwise 0
   inputs: LIF_extracellular (activates), TGFB3_extracellular (activates)
- PDGF_Cytosol: level 1 if sa950 = 1; otherwise 0
   inputs: PDGF_rna (activates)
- FGF7: level 1 if sa748 = 1; otherwise 0
   inputs: FGF7_rna (activates)
- FGF7_rna: level 1 if csa14 = 1; otherwise 0
   inputs: PDGF/PDGFRA_complex (activates)
- FGF2_rna: level 1 if csa14 = 1 or csa12 = 1 or sa529 = 1 or sa463 = 1 or sa462 = 1; otherwise 0
   inputs: PDGF/PDGFRA_complex (activates), SMAD3/SMAD4_complex (activates), ERK1/2_phosphorylated (activates), p38_phosphorylated (activates), JNK_phosphorylated (activates)
- STAT1_phosphorylated: level 1 if sa1274 = 1 or sa725 = 1; otherwise 0
   inputs: JAK1_phosphorylated (activates), JAK2_phosphorylated (activates)
- Actin cytoskeletal_Cytosol (sa758): level 1 if sa759 = 1 and sa885 = 1 or sa113 = 1 or sa2 = 1; otherwise 0
   inputs: Actin cytoskeletal_Cytosol (sa759) (activates), CFL1 (activates), ACTG2 (activates), ACTA1 (activates)
- Actin cytoskeletal_Cytosol (sa759): level 1 if (sa472 = 1 or sa635 = 1 or csa91 = 1 or csa100 = 1 or sa1157 = 1) and sa758 = 1; otherwise 0
   inputs: Actin cytoskeletal_Cytosol (sa758) (activates), CCDC88A_phosphorylated (activates), ROCK (activates), RAC1_2_complex (activates), Arp2/3_complex (activates), CDC42EP3 (activates)
- PTEN: level 1 if sa938 = 0; otherwise 0
   inputs: Hypoxia_phenotype (inhibits)
- ETS2: level 1 if sa770 = 1; otherwise 0
   inputs: ETS2_rna (activates)
- ETS2_phosphorylated: level 1 if (sa437 = 1 or sa462 = 1) and sa768 = 1 and sa767 = 0; otherwise 0
   inputs: ETS2 (activates), AKT1S1_phosphorylated (activates), JNK_phosphorylated (activates), PTEN (inhibits)
- MMP9_rna: level 1 if sa771 = 1; otherwise 0
   inputs: ETS2_phosphorylated (activates)
- MMP9: level 1 if sa773 = 1 and sa776 = 0; otherwise 0
   inputs: MMP9_rna (activates), MIR320A_antisense_rna (inhibits)
- MIR320A_antisense_rna: level 1 if sa767 = 1; otherwise 0
   inputs: PTEN (activates)
- EMILIN1: level 1 if sa776 = 0; otherwise 0
   inputs: MIR320A_antisense_rna (inhibits)
- JNK_phosphorylated: level 1 if csa41 = 1 or csa43 = 1 or sa534 = 1; otherwise 0
   inputs: TNF/TNFR1_complex (activates), TNF/TNFR2_complex (activates), IL1A (activates)
   PMID 16713974, PMID 11438547, PMID 24378531
   References: PMID:16713974 TLR2 activates (induces phosphorylation of) ERKs, JNKs, and p38 rapidly and transiently in control macrophages. This activation is inhibited by IFNG signaling. PMID:11438547, PMID:24378531 Both TNFR1 and TNFR2 signaling pathways induce JNK activation and downstrean c-jun phosphorylation.
- EGFR_rna: level 1 if sa128 = 0; otherwise 0
   inputs: PTGS2 (inhibits)
- AREG_rna: level 1 if sa128 = 0; otherwise 0
   inputs: PTGS2 (inhibits)
- AREG_Cytosol: level 1 if sa797 = 1; otherwise 0
   inputs: AREG_rna (activates)
- CTGF_rna: level 1 if csa12 = 1 or sa93 = 1; otherwise 0
   inputs: SMAD3/SMAD4_complex (activates), ROS_production_phenotype (activates)
- P4HTM: level 1 if sa808 = 1; otherwise 0
   inputs: P4HTM_rna (activates)
- P4HTM_rna: level 1 if sa10 = 1; otherwise 0
   inputs: TGFB3_extracellular (activates)
- IGF1_rna: level 1 if sa10 = 1; otherwise 0
   inputs: TGFB3_extracellular (activates)
- HGF_rna: level 1 if sa14 = 1 or sa820 = 1 or sa821 = 1 or sa15 = 1 or sa1277 = 1; otherwise 0
   inputs: PDGF_extracellular (activates), FGF1 (activates), FGF4 (activates), FGF2_extracellular (activates), IL1B_extracellular (activates)
- MEK1/2_phosphorylated: level 1 if sa859 = 1; otherwise 0
   inputs: RAF (activates)
- SHC1_phosphorylated: level 1 if csa16 = 1 or sa863 = 1 or csa123 = 1 or csa122 = 1 or csa124 = 1 or csa125 = 1; otherwise 0
   inputs: EGFR_complex (activates), IGF1R_phosphorylated (activates), FGFR/FGF1_complex (activates), FGFR/FGF2_complex (activates), FGFR/FGF3_complex (activates), FGFR/FGF4_complex (activates)
- FRS2_phosphorylated: level 1 if csa123 = 1 or csa122 = 1 or csa125 = 1; otherwise 0
   inputs: FGFR/FGF1_complex (activates), FGFR/FGF2_complex (activates), FGFR/FGF4_complex (activates)
- PTPN11_phosphorylated: level 1 if sa843 = 1; otherwise 0
   inputs: FRS2_phosphorylated (activates)
- GAB1_phosphorylated: level 1 if sa847 = 1; otherwise 0
   inputs: GRB2 (activates)
- GRB2: level 1 if sa839 = 1 or sa844 = 1 or csa16 = 1 or sa861 = 1; otherwise 0
   inputs: SHC1_phosphorylated (activates), PTPN11_phosphorylated (activates), EGFR_complex (activates), IRS2_phosphorylated (activates)
- SOS: level 1 if sa847 = 1; otherwise 0
   inputs: GRB2 (activates)
- RAF: level 1 if csa98 = 1; otherwise 0
   inputs: RAS_complex (activates)
- IRS2_phosphorylated: level 1 if sa863 = 1; otherwise 0
   inputs: IGF1R_phosphorylated (activates)
- IGF1R_phosphorylated: level 1 if (sa801 = 1 or sa812 = 1) and sa816 = 0 and sa817 = 0; otherwise 0
   inputs: IGF2_extracellular (activates), IGF1_extracellular (activates), IGFBP3 (inhibits), IGFBP4 (inhibits)
- WAS_phosphorylated: level 1 if csa82 = 1; otherwise 0
   inputs: CDC42_complex (activates)
- LIMK1_phosphorylated: level 1 if sa635 = 1; otherwise 0
   inputs: ROCK (activates)
- CFL1_phosphorylated: level 1 if sa885 = 1 and sa883 = 1; otherwise 0
   inputs: CFL1 (activates), LIMK1_phosphorylated (activates)
- WAVE: level 1 if csa91 = 1; otherwise 0
   inputs: RAC1_2_complex (activates)
- MIR31_antisense_rna: level 1 if sa469 = 0; otherwise 0
   inputs: CAV3 (inhibits)
- SATB2: level 1 if sa889 = 0; otherwise 0
   inputs: MIR31_antisense_rna (inhibits)
- IGF2R: level 1 if sa913 = 0; otherwise 0
   inputs: MIR211_antisense_rna (inhibits)
- Negative_regulators_of_CAFs_phenotype: level 1 if sa896 = 1 or sa897 = 1 or sa898 = 1 or sa767 = 1 or sa268 = 1 or sa888 = 1 or sa1026 = 1 or sa469 = 1 or sa732 = 1 or sa1047 = 1 or sa92 = 1 or sa1096 = 1 or sa1095 = 1; otherwise 0
   inputs: MIR141_antisense_rna (activates), MIR200B_antisense_rna (activates), MIR101_antisense_rna (activates), PTEN (activates), SMAD7 (activates), MIR214_antisense_rna (activates), IQGAP1  (activates), CAV3 (activates), MIR205_antisense_rna (activates), SQSTM1 (activates), SIRT3 (activates), IDH3A (activates), TFAM (activates)
- GLI1_rna: level 1 if sa927 = 1 or csa12 = 1; otherwise 0
   inputs: SMOX (activates), SMAD3/SMAD4_complex (activates)
- PTCH2_rna: level 1 if sa47 = 1 or sa930 = 1; otherwise 0
   inputs: GLI1 (activates), GLI2 (activates)
- PTCH_Cytosol (sa926): level 1 if (sa45 = 1 or sa46 = 1) and csa105 = 1; otherwise 0
   inputs: SMO/PTCH_complex (activates), SHH (activates), IHH (activates)
- SMOX: level 1 if (sa45 = 1 or sa46 = 1) and csa105 = 1; otherwise 0
   inputs: SMO/PTCH_complex (activates), SHH (activates), IHH (activates)
- GLI2: level 1 if sa934 = 1; otherwise 0
   inputs: GLI2_rna (activates)
- GLI3: level 1 if sa936 = 1; otherwise 0
   inputs: GLI3_rna (activates)
- GLI2_rna: level 1 if sa927 = 1 or csa12 = 1; otherwise 0
   inputs: SMOX (activates), SMAD3/SMAD4_complex (activates)
- GLI3_rna: level 1 if sa927 = 0; otherwise 0
   inputs: SMOX (inhibits)
- ARHGAP35_phosphorylated: level 1 if sa599 = 1; otherwise 0
   inputs: SRC_phosphorylated (activates)
- Hypoxia_phenotype: level 1 if sa94 = 1; otherwise 0
   inputs: HIF1A (activates)
- CAV3_rna: level 1 if sa94 = 0 and sa10 = 0; otherwise 0
   inputs: HIF1A (inhibits), TGFB3_extracellular (inhibits)
- proPLAU_Cytosol: level 1 if sa944 = 1; otherwise 0
   inputs: PLAU_rna (activates)
- PLAU_rna: level 1 if sa13 = 1 or sa15 = 1; otherwise 0
   inputs: EGF_extracellular (activates), FGF2_extracellular (activates)
- SERPINF1: level 1 if sa947 = 1; otherwise 0
   inputs: SERPINF1_rna (activates)
- SERPINF1_rna: level 1 if sa463 = 0 and sa462 = 0; otherwise 0
   inputs: p38_phosphorylated (inhibits), JNK_phosphorylated (inhibits)
- PDGF_rna: level 1 if sa10 = 1; otherwise 0
   inputs: TGFB3_extracellular (activates)
- CCL8: level 1 if sa177 = 1 and sa888 = 0; otherwise 0
   inputs: CCL8_rna (activates), MIR214_antisense_rna (inhibits)
- TSLP: level 1 if sa555 = 1; otherwise 0
   inputs: TSLP_rna (activates)
- JUND: level 1 if sa462 = 0; otherwise 0
   inputs: JNK_phosphorylated (inhibits)
- PLCG1_phosphorylated: level 1 if csa110 = 1 or csa14 = 1 or csa123 = 1 or csa122 = 1 or csa124 = 1 or csa125 = 1 or csa16 = 1; otherwise 0
   inputs: GAST/CCKBR_complex (activates), PDGF/PDGFRA_complex (activates), FGFR/FGF1_complex (activates), FGFR/FGF2_complex (activates), FGFR/FGF3_complex (activates), FGFR/FGF4_complex (activates), EGFR_complex (activates)
   PMID 9535722, PMID 7890616
   References: PMID:9535722 IL13 induces phosporylation of IRS2 and PLCG1 which is probably a PLC responsible for downstream IL13 dependent Ca2+ mobilization signaling and assosiation of IRS2 and PLCG1 PMID:7890616 PCL (probably PCLG1) induces t hydrolysis of phosphoinositides and activates InsP3-induced intracellular Ca2+ release downstream of IL13.
- DAG_simple_molecule: level 1 if sa1017 = 1 and sa1015 = 1; otherwise 0
   inputs: PI4,5-P2_simple_molecule (activates), PLCG1_phosphorylated (activates)
- IQGAP1 : level 1 if sa1402 = 0; otherwise 0
   inputs: NRF (inhibits)
- EGF_rna: level 1 if csa13 = 1; otherwise 0
   inputs: TGFB/TGFBR1-2_complex (activates)
- STC1: level 1 if sa1036 = 1; otherwise 0
   inputs: STC1_rna (activates)
- STC1_rna: level 1 if csa14 = 1; otherwise 0
   inputs: PDGF/PDGFRA_complex (activates)
- POSTN_Cytosol: level 1 if sa1040 = 1; otherwise 0
   inputs: POSTN_rna (activates)
- POSTN_rna: level 1 if csa12 = 1 or csa11 = 1 or sa694 = 1; otherwise 0
   inputs: SMAD3/SMAD4_complex (activates), SMAD2/SMAD4_complex (activates), OSM (activates)
- HSF1: level 1 if sa1002 = 1 or sa10 = 1; otherwise 0
   inputs: CXCL12_extracellular (activates), TGFB3_extracellular (activates)
- SQSTM1: level 1 if sa1407 = 1; otherwise 0
   inputs: SQSTM1_rna (activates)
- MYC: level 1 if sa1154 = 1; otherwise 0
   inputs: MYC_rna (activates)
- SOD2: level 1 if sa92 = 1; otherwise 0
   inputs: SIRT3 (activates)
- NOX4: level 1 if sa1087 = 1; otherwise 0
   inputs: NOX4_rna (activates)
- NOX4_rna: level 1 if csa11 = 1; otherwise 0
   inputs: SMAD2/SMAD4_complex (activates)
- PYK: level 1 if sa1235 = 1; otherwise 0
   inputs: PYK_rna (activates)
- TFAM: level 1 if sa1405 = 1; otherwise 0
   inputs: TFAM_rna (activates)
- IDH3A: level 1 if sa1108 = 0; otherwise 0
   inputs: MIR424_antisense_rna (inhibits)
- EGLN1: level 1 if sa1232 = 1; otherwise 0
   inputs: M_akg_m_simple_molecule_Cytosol (activates)
- SLC2A1_rna: level 1 if sa94 = 1 or sa1047 = 1; otherwise 0
   inputs: HIF1A (activates), SQSTM1 (activates)
- HEX1: level 1 if sa1103 = 1; otherwise 0
   inputs: HEX1_rna (activates)
- HEX1_rna: level 1 if sa94 = 1; otherwise 0
   inputs: HIF1A (activates)
- NDUFA4L2 : level 1 if sa1107 = 1; otherwise 0
   inputs: NDUFA4L2 _rna (activates)
- NDUFA4L2 _rna: level 1 if sa94 = 1; otherwise 0
   inputs: HIF1A (activates)
- MIR424_antisense_rna: level 1 if sa10 = 1; otherwise 0
   inputs: TGFB3_extracellular (activates)
- M_glu_L_simple_molecule: level 1 if (sa1047 = 1 or sa1151 = 1) and sa1129 = 1 or sa1199 = 1 and sa1111 = 1; otherwise 0
   inputs: M_gln_L_simple_molecule_mitochondria (activates), SQSTM1 (activates), GLUNm (activates), M_akg_m_simple_molecule_mitochondria (activates), r0081 (activates)
- r0081: level 1 if sa1113 = 1; otherwise 0
   inputs: GPT2_rna (activates)
- GPT2_rna: level 1 if sa10 = 1 or sa14 = 1; otherwise 0
   inputs: TGFB3_extracellular (activates), PDGF_extracellular (activates)
- HMGCOASim: level 1 if sa92 = 1; otherwise 0
   inputs: SIRT3 (activates)
- M_gln_L_simple_molecule_mitochondria: level 1 if sa1110 = 1 and sa1373 = 1; otherwise 0
   inputs: M_glu_L_simple_molecule (activates), GLNS (activates)
- M_gln_L_simple_molecule_Secreted compartment: level 1 if sa1129 = 1; otherwise 0
   inputs: M_gln_L_simple_molecule_mitochondria (activates)
- VEGFA_Secreted compartment: level 1 if sa729 = 1; otherwise 0
   inputs: VEGFA_Cytosol (activates)
- GLUNm: level 1 if sa1152 = 1; otherwise 0
   inputs: GLS_rna (activates)
- GLS_rna: level 1 if sa1048 = 1; otherwise 0
   inputs: MYC (activates)
- MYC_rna: level 1 if csa117 = 1; otherwise 0
   inputs: mTORC1_complex (activates)
- CDC42EP3: level 1 if csa82 = 1; otherwise 0
   inputs: CDC42_complex (activates)
- SEPTINE4: level 1 if sa1157 = 1; otherwise 0
   inputs: CDC42EP3 (activates)
- CXCL12_Secreted compartment: level 1 if sa491 = 1; otherwise 0
   inputs: CXCL12_rna (activates)
- M_g6p_c_simple_molecule: level 1 if sa100 = 1 and sa1102 = 1; otherwise 0
   inputs: glucose_simple_molecule (activates), HEX1 (activates)
- M_f6p_c_simple_molecule: level 1 if sa1171 = 1 and sa1248 = 1; otherwise 0
   inputs: M_g6p_c_simple_molecule (activates), PGI (activates)
- M_fdp_c_simple_molecule: level 1 if sa1172 = 1 and sa1288 = 1; otherwise 0
   inputs: M_f6p_c_simple_molecule (activates), PFK (activates)
- M_dhap_c_simple_molecule: level 1 if sa1173 = 1 and sa1250 = 1 or sa1180 = 1 and sa1251 = 1; otherwise 0
   inputs: M_fdp_c_simple_molecule (activates), FBA (activates), M_g3p_c_simple_molecule (activates), TPI (activates)
- M_g3p_c_simple_molecule: level 1 if sa1173 = 1 and sa1250 = 1 or sa1179 = 1 and sa1251 = 1; otherwise 0
   inputs: M_fdp_c_simple_molecule (activates), FBA (activates), M_dhap_c_simple_molecule (activates), TPI (activates)
- M_3pg_c_simple_molecule: level 1 if sa1181 = 1 and sa1255 = 1; otherwise 0
   inputs: M_13dpg_c_simple_molecule (activates), PGK (activates)
- M_2pg_c_simple_molecule: level 1 if sa1182 = 1 and sa1256 = 1; otherwise 0
   inputs: M_3pg_c_simple_molecule (activates), PGM (activates)
- M_pyr_c_simple_molecule: level 1 if sa1185 = 1 and sa1089 = 1; otherwise 0
   inputs: M_pep_c_simple_molecule (activates), PYK (activates)
- M_pep_c_simple_molecule: level 1 if sa1183 = 1 and sa1257 = 1; otherwise 0
   inputs: M_2pg_c_simple_molecule (activates), ENO (activates)
- M_13dpg_c_simple_molecule: level 1 if sa1180 = 1 and sa1254 = 1; otherwise 0
   inputs: M_g3p_c_simple_molecule (activates), GAPD (activates)
- M_pyr_m_simple_molecule: level 1 if sa1184 = 1; otherwise 0
   inputs: M_pyr_c_simple_molecule (activates)
- M_cit_m_simple_molecule: level 1 if sa1238 = 1 and sa1205 = 1; otherwise 0
   inputs: M_oaa_m_simple_molecule (activates), M_accoa_m_simple_molecule (activates)
- M_icit_m_simple_molecule: level 1 if sa1197 = 1; otherwise 0
   inputs: M_cit_m_simple_molecule (activates)
- M_akg_m_simple_molecule_mitochondria: level 1 if sa1198 = 1 and sa1096 = 1 or sa1110 = 1 and sa1111 = 1; otherwise 0
   inputs: M_icit_m_simple_molecule (activates), IDH3A (activates), M_glu_L_simple_molecule (activates), r0081 (activates)
- M_succoa_m_simple_molecule: level 1 if sa1199 = 1; otherwise 0
   inputs: M_akg_m_simple_molecule_mitochondria (activates)
- M_succ_m_simple_molecule: level 1 if sa1200 = 1; otherwise 0
   inputs: M_succoa_m_simple_molecule (activates)
- M_fum_m_simple_molecule: level 1 if sa1201 = 1 and sa1416 = 1; otherwise 0
   inputs: M_succ_m_simple_molecule (activates), R_CII_MitoCore (activates)
- M_mal_L_m_simple_molecule: level 1 if sa1202 = 1; otherwise 0
   inputs: M_fum_m_simple_molecule (activates)
- M_accoa_m_simple_molecule: level 1 if sa1196 = 1 and sa1374 = 1 and sa938 = 0; otherwise 0
   inputs: M_pyr_m_simple_molecule (activates), PDHm (activates), Hypoxia_phenotype (inhibits)
- LIF_Secreted compartment: level 1 if sa708 = 1; otherwise 0
   inputs: LIF_rna (activates)
- IL6_Secreted compartment: level 1 if sa63 = 1; otherwise 0
   inputs: IL6_Cytosol (activates)
- SERPINE1: level 1 if sa52 = 1; otherwise 0
   inputs: SERPINE1_rna (activates)
- FGF2_Secreted compartment: level 1 if sa750 = 1; otherwise 0
   inputs: FGF2_rna (activates)
- AREG_Secreted compartment: level 1 if sa798 = 1 and sa128 = 1; otherwise 0
   inputs: AREG_Cytosol (activates), PTGS2 (activates)
- IGF2_Secreted compartment: level 1 if sa664 = 1; otherwise 0
   inputs: IGF2_rna (activates)
- IGF1_Secreted compartment: level 1 if sa815 = 1; otherwise 0
   inputs: IGF1_rna (activates)
- HGF_Secreted compartment: level 1 if sa819 = 1; otherwise 0
   inputs: HGF_rna (activates)
- Collagens_Secreted compartment: level 1 if sa67 = 1; otherwise 0
   inputs: Collagens_Cytosol (activates)
- FN_Secreted compartment: level 1 if sa33 = 1; otherwise 0
   inputs: FN_Cytosol (activates)
- CI_MitoCore: level 1 if sa469 = 1 and sa1105 = 0; otherwise 0
   inputs: NDUFA4L2  (inhibits), CAV3 (activates)
- M_akg_m_simple_molecule_Cytosol: level 1 if sa1199 = 1; otherwise 0
   inputs: M_akg_m_simple_molecule_mitochondria (activates)
- PYK_rna: level 1 if sa94 = 1; otherwise 0
   inputs: HIF1A (activates)
- LDH_L_rna: level 1 if sa1089 = 1 or sa94 = 1; otherwise 0
   inputs: PYK (activates), HIF1A (activates)
   PMID 35013150
- M_oaa_m_simple_molecule: level 1 if sa1203 = 1; otherwise 0
   inputs: M_mal_L_m_simple_molecule (activates)
- PGI: level 1 if sa1301 = 1; otherwise 0
   inputs: PGI_rna (activates)
- FBA: level 1 if sa1302 = 1; otherwise 0
   inputs: FBA_rna (activates)
- TPI: level 1 if sa1303 = 1; otherwise 0
   inputs: TPI_rna (activates)
- GAPD: level 1 if sa1305 = 1; otherwise 0
   inputs: GAPD_rna (activates)
- PGK: level 1 if sa1304 = 1; otherwise 0
   inputs: PGK_rna (activates)
- PGM: level 1 if sa1307 = 1; otherwise 0
   inputs: PGM_rna (activates)
- ENO: level 1 if sa1308 = 1; otherwise 0
   inputs: ENO_rna (activates)
- M_hmgcoa_m_simple_molecule: level 1 if sa1205 = 1 and sa1123 = 1; otherwise 0
   inputs: M_accoa_m_simple_molecule (activates), HMGCOASim (activates)
- M_acac_m_simple_molecule: level 1 if sa1267 = 1; otherwise 0
   inputs: M_hmgcoa_m_simple_molecule (activates)
- M_bhb_m_simple_molecule: level 1 if sa1269 = 1; otherwise 0
   inputs: M_acac_m_simple_molecule (activates)
- JAK1_phosphorylated: level 1 if csa46 = 1 or csa87 = 1 or csa37 = 1 or csa44 = 1; otherwise 0
   inputs: PLAU/PLAUR/GP130_complex (activates), LIF/LIFR/GP130_complex (activates), IL6/IL6R_complex (activates), IFNGR_complex (activates)
- IL1B_Secreted compartment: level 1 if sa536 = 1; otherwise 0
   inputs: IL1B_rna (activates)
- IL11: level 1 if sa723 = 1; otherwise 0
   inputs: IL11_rna (activates)
- CCL2: level 1 if sa169 = 1; otherwise 0
   inputs: CCL2_rna (activates)
- SLC16A1: level 1 if sa1357 = 1; otherwise 0
   inputs: SLC16A1_rna (activates)
- PFK: level 1 if sa1290 = 1; otherwise 0
   inputs: PFK_rna (activates)
- PFK_rna: level 1 if sa938 = 1; otherwise 0
   inputs: Hypoxia_phenotype (activates)
- PGI_rna: level 1 if sa938 = 1; otherwise 0
   inputs: Hypoxia_phenotype (activates)
- FBA_rna: level 1 if sa938 = 1; otherwise 0
   inputs: Hypoxia_phenotype (activates)
- TPI_rna: level 1 if sa938 = 1; otherwise 0
   inputs: Hypoxia_phenotype (activates)
- PGK_rna: level 1 if sa938 = 1; otherwise 0
   inputs: Hypoxia_phenotype (activates)
- GAPD_rna: level 1 if sa938 = 1; otherwise 0
   inputs: Hypoxia_phenotype (activates)
- PGM_rna: level 1 if sa938 = 1; otherwise 0
   inputs: Hypoxia_phenotype (activates)
- ENO_rna: level 1 if sa938 = 1; otherwise 0
   inputs: Hypoxia_phenotype (activates)
- PTCH_Cytosol (sa1318): level 1 if sa925 = 1; otherwise 0
   inputs: PTCH2_rna (activates)
- SMURF2_rna: level 1 if sa268 = 1; otherwise 0
   inputs: SMAD7 (activates)
- SMURF1_rna: level 1 if sa268 = 1; otherwise 0
   inputs: SMAD7 (activates)
- SLC16A1_rna: level 1 if sa938 = 1; otherwise 0
   inputs: Hypoxia_phenotype (activates)
- PDHm: level 1 if sa1410 = 0; otherwise 0
   inputs: PDK1 (inhibits)
- CIV_MitoCore: level 1 if sa469 = 1; otherwise 0
   inputs: CAV3 (activates)
- Ca2+_active_simple_molecule: level 1 if (csa138 = 1 or csa137 = 1) and sa1393 = 1; otherwise 0
   inputs: Ca2+_simple_molecule (activates), PLCG1/IP3R_complex (activates), RYR2/TRDN/ASPH/HRC/CASQ2_complex (activates)
- CALML3: level 1 if sa1389 = 1; otherwise 0
   inputs: Ca2+_active_simple_molecule (activates)
- TNNC2: level 1 if sa1389 = 1; otherwise 0
   inputs: Ca2+_active_simple_molecule (activates)
- SIRT3_rna: level 1 if sa1402 = 0; otherwise 0
   inputs: NRF (inhibits)
- NRF: level 1 if sa1395 = 0; otherwise 0
   inputs: CALML3 (inhibits)
- TFAM_rna: level 1 if sa1402 = 0; otherwise 0
   inputs: NRF (inhibits)
- SQSTM1_rna: level 1 if sa1402 = 0; otherwise 0
   inputs: NRF (inhibits)
- PDK1: level 1 if sa1414 = 1; otherwise 0
   inputs: PDK1_rna (activates)
- PDK1_rna: level 1 if sa94 = 1; otherwise 0
   inputs: HIF1A (activates)
- R_CII_MitoCore: level 1 if sa92 = 1; otherwise 0
   inputs: SIRT3 (activates)
- PHD: level 1 if sa93 = 1; otherwise 0
   inputs: ROS_production_phenotype (activates)
- YAP1: level 1 if sa732 = 0; otherwise 0
   inputs: MIR205_antisense_rna (inhibits)

This is Aghakhani2022 - Human breast cancer-associated fibroblast model (BioModels MODEL2307090001).

Publication: doi:10.1101/2023.05.11.540378

Created by CaSQ 1.1.4 (part 4 of 4)